Organism: Mesoplasma florum (strain ATCC 33453 / NBRC 100688 / NCTC 11704 / L1) (Acholeplasma florum)

Sub-pathway: (S)-lactate from pyruvate
Step 1 of 1: L-lactate dehydrogenase, gene ldh (Mfl596), UniProt Q6F0L9, EC 1.1.1.27
  (S)-lactate + NAD(+) = pyruvate + NADH + H(+) [RHEA:23444]
  Location: Cytoplasm
  Evidence for the pathway: by sequence model

Pathway: pyruvate fermentation to lactate (fermentation) in Mesoplasma florum (strain ATCC 33453 / NBRC 100688 / NCTC 11704 / L1) (Acholeplasma florum).
